O-GlcNAcylation in Hyperglycemic Pregnancies: Impact on Placental Function
O-GlcNAcylation in Hyperglycemic Pregnancies: Impact on Placental Function. Jie Ning, et al. Front Endocrinol (Lausanne). 2021;12:659733. PMC8204080, F1

Schematic representation of the interplay between the HBP, mTOR and AMPK pathways. O-GlcNAcylation, as a PTM of a wide variety of nuclear, cytoplasmic, and mitochondrial proteins, participates in various cellular processes. The HBP integrates glucose, fatty acid, amino acid, and nucleotide metabolism to generate the substrate for O-GlcNAcylation, UDP-GlcNAc. GFAT is the rate-limiting step of the HBP and its activity can be regulated by AMPK through phosphorylation. The O-GlcNAc moiety can be transferred to the target proteins and removed by OGT and OGA, respectively. The activity of mTOR and GSK3β can be mediated by the PI3K/AKT signaling pathway and mTORC1 promotes protein synthesis by directly phosphorylating 4E-BP1 and p70S6K. In response to energy state, AMPK also regulates the mTORC1 activity. The localization, activity, and substrate specificity of OGT are regulated through phosphorylation by AMPK, IR/PI3K and GSK3β, and the mTOR signaling regulates the expression of OGT. In contrast, several actors of the PI3K/AKT/mTOR signaling pathway have been found to be modified by O-GlcNAcylation, which leads to subsequent biological effects under different physiological conditions.

Possible Homo sapiens genes, matched automatically to the figure's text: OGA, OGT, IRS1, PDK1, GSK3B
Possible Mus musculus genes, matched automatically to the figure's text: Oga, Ogt, Pdk1, Mtor, Gsk3b
